AM 281
organism not stated, Comparative Toxicogenomics Database, MeSH C109925

Interactions in context:
- AM 281 binds to and results in decreased activity of CNR1 protein (PMID 17678736, 18572197, 19942623)
